NXNL1: innate immunity interactions
Curated in InnateDB. Organism: Homo sapiens.

- Complex of 3 interactors (physical association). anti tag coimmunoprecipitation, fibroblast, kidney, PMID 20400501
- FLII interacts with NXNL1 (physical association). anti tag coimmunoprecipitation, fibroblast, kidney, PMID 20400501